# Orphan or poorly characterized SLC22 family members
Organism: Homo sapiens
Source: scConnect, family

Members (10):
SLC22A13, SLC22A14, SLC22A15, SLC22A17, SLC22A20P, SLC22A23, SLC22A24, SLC22A25, SLC22A31, SLC67A1